MNXR179488: RXN-720

Reaction: NADP(+) + brassinolide = O2 + castasterone + NADPH
Not balanced or not checked.

The same reaction in each source database:
- ModelSEED rxn30886 (RXN-720; reac_907): NADPH + O2 + Castasterone = NADP + Brassinolide
